Automatic matches of the figure's words to Homo sapiens gene names (unchecked): AR, MTOR, PTEN
Automatic matches of the figure's words to Mus musculus gene names (unchecked): Ar, ras, Mtor, Pten

Caption: Androgen Synthesis and Mechanism of Action. (A) Gonadotropin-releasing hormone (GnRH) is typically released from the hypothalamus in a pulsatile fashion to signal the anterior pituitary to release follicle-stimulating hormone (FSH) and luteinizing hormone (LH), which then signal the gonads to produce testosterone through the hypothalamic–pituitary–gonadal (HPG) axis and is responsible for 90% of the body’s testosterone production (represented by T in the figure). GnRH also signals the pituitary to release adrenocorticotropin-releasing hormone (ACTH) to signal the adrenal glands to produce androgens. Chemical androgen deprivation therapy (ADT) consists of GnRH agonists or antagonists, which inhibit these pathways. The production of testosterone itself involves the conversion of steroid precursor molecules into testosterone in part by the enzyme cyp17. Abiraterone is an androgen receptor-axis targeted agent (ARAT) that works by inhibiting this enzyme and, ultimately, androgen production. (B) Testosterone, as steroid molecules, typically then diffuses through the cell membrane into the prostate cancer cell, where they are converted by 5-alpha-reductase into dihydrotestosterone (DHT), which then binds to the intracellular androgen receptor (AR). This receptor complex then migrates into the nucleus and is involved in transcription and translation of genes involved in cell growth and division. Chemotherapy such as docetaxel and cabazitaxel exert their effects by interfering with the cell cycle, growth, and division. Enzalutamide, Apalutamide, and Daralutamide are ARATS that work by inhibiting binding of DHT to AR, translocation to the nucleus, and transcription of genes. Acquired resistance to this pathway can develop when other mutations occur. When the androgen receptor is mutated, such as the AR-V7 splice variant, it is able to exert its effects on cell growth independent of androgen binding and is also resistant to binding of competitive inhibitors such as enzalutamide. The androgen receptor pathway is also inversely related to the PI3K/AKT/mTOR pathway, such that inhibition of one often leads to upregulation of the other via acquired mutations. PTEN and mTOR inhibitors were investigated as possible drug targets for prostate cancer. The AKT inhibitor, Ipatasertib, showed some activity and potential benefit in prostate cancer in combination with abiraterone.
Paper: Emerging Biomarker-Guided Therapies in Prostate Cancer. Jasna E. Deluce, et al. Curr Oncol. 2022 Jul;29(7):5054-5076. PMC9319825, F1
Pathway figure: Emerging Biomarker-Guided Therapies in Prostate Cancer
